Curated chemical-gene interactions, Comparative Toxicogenomics Database
Organism: organism not stated

The compound results in increased activity of protein:
- HRH3 (PMID 21381763)
- HRH4 (PMID 22363581)

Interactions in context:
- GAST protein results in increased abundance of the compound (PMID 12763636)
- the compound binds to and results in increased activity of HRH2 protein (PMID 8875466)

Effects on cell and tissue processes:
- [the compound binds to and results in increased activity of HRH2 protein] which results in increased cell population proliferation (PMID 8875466)
- Calcium affects the reaction [the compound results in increased glycogen catabolic process] (PMID 7513838)
- the compound results in increased glycogen catabolic process (PMID 7513838)
- [TAC1 protein alternative form co-treated with the compound] results in increased glycogen catabolic process, in Cell Line, Tumor (PMID 7513838)

Compound: Histamine (MeSH D006632)
